Apoptosis Induction by MEK Inhibition in Human Lung Cancer Cells Is Mediated by Bim
Apoptosis Induction by MEK Inhibition in Human Lung Cancer Cells Is Mediated by Bim. Jieru Meng, et al. PLoS One. 2010;5(9):e13026. PMC2946397, F6

Our results suggest that AZD6244-induced up-regulation of Bim is mediated by FOXO3a, which is regulated through both the MAPK/ERK and PI3K/AKT pathways. In sensitive cells, MEK inhibition is sufficient to induce expression of the downstream molecule, Bim, and to induce apoptosis. However, in resistant cells, in which the PI3K/AKT/FOXO3a pathway is constitutively activated, suppression of ERK is insufficient to induce apoptosis because of suppression of Bim expression.
